González-Domenech2012_MetabolicNetwork_iCG238 (BioModels MODEL1110130000): Valine, Leucine, and Isoleucine Metabolism
Organism: Blattabacterium cuenoti
15 reactions and 11 genes.

1. _3-isopropylmalate dehydrogenase, EC 1.1.1.85
   3-Carboxy-2-hydroxy-4-methylpentanoate + Nicotinamide adenine dinucleotide_C21H26N7O14P2 -> 3-Carboxy-4-methyl-2-oxopentanoate + H+_H + Nicotinamide adenine dinucleotide - reduced_C21H27N7O14P2  (cytosol)
   Genes: BLBBGE_070

2. _2-Oxo-4-methyl-3-carboxypentanoate decarboxylation, EC 1.1.1.85
   3-Carboxy-4-methyl-2-oxopentanoate + H+_H -> 4-Methyl-2-oxopentanoate + CO2_CO2  (cytosol)
   Genes: BLBBGE_070

3. leucine transaminase, EC 2.6.1.42
   4-Methyl-2-oxopentanoate + L-Glutamate_C5H8NO4 <-> 2-Oxoglutarate + L-Leucine_C6H13NO2  (cytosol)
   Genes: (BLBBGE_342) or (BLBBGE_455)

4. isoleucine transaminase, EC 2.6.1.42
   2-Oxoglutarate + L-Isoleucine_C6H13NO2 <-> (S)-3-Methyl-2-oxopentanoate_C6H9O3 + L-Glutamate_C5H8NO4  (cytosol)
   Genes: BLBBGE_455

5. valine transaminase, EC 2.6.1.42
   2-Oxoglutarate + L-Valine_C5H11NO2 <-> 3-Methyl-2-oxobutanoate + L-Glutamate_C5H8NO4  (cytosol)
   Genes: BLBBGE_455

6. _2-isopropylmalate synthase, EC 4.1.3.12
   3-Methyl-2-oxobutanoate + Acetyl-CoA_C23H34N7O17P3S + H2O_H2O -> 3-Carboxy-3-hydroxy-4-methylpentanoate + Coenzyme A_C21H32N7O16P3S + H+_H  (cytosol)
   Genes: BLBBGE_067

7. _2-isopropylmalate hydratase, EC 4.2.1.33
   2-Isopropylmaleate + H2O_H2O <-> 3-Carboxy-3-hydroxy-4-methylpentanoate  (cytosol)
   Genes: BLBBGE_068 and BLBBGE_069

8. _2-aceto-2-hydroxybutanoate synthase, EC 2.2.1.6
   2-Oxobutanoate + H+_H + Pyruvate_C3H3O3 -> (S)-2-Aceto-2-hydroxybutanoate_C6H9O4 + CO2_CO2  (cytosol)
   Genes: BLBBGE_555 and BLBBGE_556

9. ketol-acid reductoisomerase (2-Aceto-2-hydroxybutanoate), EC 1.1.1.86
   (S)-2-Aceto-2-hydroxybutanoate_C6H9O4 + H+_H + Nicotinamide adenine dinucleotide phosphate - reduced_C21H26N7O17P3 -> (R)-2,3-Dihydroxy-3-methylpentanoate_C6H11O4 + Nicotinamide adenine dinucleotide phosphate_C21H25N7O17P3  (cytosol)
   Genes: BLBBGE_554

10. Dihydroxy-acid dehydratase (2,3-dihydroxy-3-methylpentanoate), EC 4.2.1.9
   (R)-2,3-Dihydroxy-3-methylpentanoate_C6H11O4 -> (S)-3-Methyl-2-oxopentanoate_C6H9O3 + H2O_H2O  (cytosol)
   Genes: BLBBGE_557

11. _3-isopropylmalate dehydratase, EC 4.2.1.33
   3-Carboxy-2-hydroxy-4-methylpentanoate <-> 2-Isopropylmaleate + H2O_H2O  (cytosol)
   Genes: BLBBGE_068 and BLBBGE_069

12. acetolactate synthase, EC 4.1.3.18
   H+_H + 2 Pyruvate_C3H3O3 -> (S)-2-Acetolactate_C5H7O4 + CO2_CO2  (cytosol)
   Genes: BLBBGE_555 and BLBBGE_556

13. acetohydroxy acid isomeroreductase, EC 1.1.1.86
   (S)-2-Acetolactate_C5H7O4 + H+_H + Nicotinamide adenine dinucleotide phosphate - reduced_C21H26N7O17P3 -> (R)-2,3-Dihydroxy-3-methylbutanoate_C5H9O4 + Nicotinamide adenine dinucleotide phosphate_C21H25N7O17P3  (cytosol)
   Genes: BLBBGE_554

14. dihydroxy-acid dehydratase (2,3-dihydroxy-3-methylbutanoate), EC 4.2.1.9
   (R)-2,3-Dihydroxy-3-methylbutanoate_C5H9O4 -> 3-Methyl-2-oxobutanoate + H2O_H2O  (cytosol)
   Genes: BLBBGE_557

15. L-threonine deaminase, EC 4.3.1.19
   L-Threonine_C4H9NO3 -> 2-Oxobutanoate + Ammonium_H4N  (cytosol)
   Genes: BLBBGE_553